MIR1270 (Homo sapiens): relations recorded in Comparative Toxicogenomics Database

MIR1270 is affected by doxorubicin [PMID 35134991]; sodium arsenite [PMID 28972549].